Published model iCB925: Zeatin biosynthesis
Organism: an organism that the file does not name
1 reaction and 2 genes.
The model file names no subsystems; reactions are grouped by the subsystem or pathway that their identifiers have in BiGG, VMH, KEGG or MetaCyc, so a group may be only a fragment of its pathway.

- acser + tsul => ac + sulcys in the cytoplasm. ASAL, encoded by Cbei_0630 or Cbei_4356.

Genes: Cbei_0630, Cbei_4356